Pathway: glycolysis
Organism: Thermoplasma volcanium (strain ATCC 51530 / DSM 4299 / JCM 9571 / NBRC 15438 / GSS1)

Class: Carbohydrate degradation

Sub-pathway: D-glyceraldehyde 3-phosphate from glycerone phosphate
Step 1 of 1: Triosephosphate isomerase, gene tpiA (TV1310), UniProt Q978V5, EC 5.3.1.1
  D-glyceraldehyde 3-phosphate = dihydroxyacetone phosphate [RHEA:18585]
  Location: Cytoplasm
  Evidence for the pathway: by sequence model

Sub-pathway: pyruvate from D-glyceraldehyde 3-phosphate
Step 1 of 5: Glyceraldehyde-3-phosphate dehydrogenase, gene gap (TV0457), UniProt Q97BJ8, EC 1.2.1.59
  D-glyceraldehyde 3-phosphate + phosphate + NADP(+) = (2R)-3-phospho-glyceroyl phosphate + NADPH + H(+) [RHEA:10296]
  D-glyceraldehyde 3-phosphate + phosphate + NAD(+) = (2R)-3-phospho-glyceroyl phosphate + NADH + H(+) [RHEA:10300]
  Location: Cytoplasm
  Evidence for the pathway: by sequence model
Step 2 of 5: Phosphoglycerate kinase, gene pgk (TV0530), UniProt Q97BC6, EC 2.7.2.3
  (2R)-3-phosphoglycerate + ATP = (2R)-3-phospho-glyceroyl phosphate + ADP [RHEA:14801]
  Location: Cytoplasm
  Evidence for the pathway: by sequence model
Step 3 of 5: 2,3-bisphosphoglycerate-independent phosphoglycerate mutase, gene apgM (TV1183), UniProt Q979H8, EC 5.4.2.12
  (2R)-2-phosphoglycerate = (2R)-3-phosphoglycerate [RHEA:15901]
  Function: Catalyzes the interconversion of 2-phosphoglycerate and 3-phosphoglycerate.
  Evidence for the pathway: by sequence model
Step 4 of 5: Enolase, gene eno (TV1011), UniProt Q979Z9, EC 4.2.1.11
  (2R)-2-phosphoglycerate = phosphoenolpyruvate + H2O [RHEA:10164]
  Cofactors: Mg(2+)
  Location: Cytoplasm. Secreted. Cell surface
  Function: Catalyzes the reversible conversion of 2-phosphoglycerate (2-PG) into phosphoenolpyruvate (PEP). It is essential for the degradation of carbohydrates via glycolysis.
  Evidence for the pathway: by sequence model
